MNXR151478: 7,8-dihydroneopterin:oxygen oxidoreductase

Reaction: 7,8-dihydroneopterin + O2 = H(+) + formate + 7,8-Dihydroxanthopterin + glycolaldehyde
Mass and charge balanced.
Compounds:
- 7,8-dihydroneopterin (MNXM1371237; chebi:17001), C9H13N5O4, charge 0, SMILES NC1=NC2=C(N=C([C@H](O)[C@H](O)CO)CN2)C(=O)N1
- O2 (MNXM735438; chebi:15379), O2, charge 0, SMILES O=O
- H(+) (MNXM1; mnx:PROTON), H, charge 1, SMILES [H+]
- formate (MNXM39; chebi:15740), CHO2, charge -1, SMILES [H]C(=O)[O-]
- 7,8-Dihydroxanthopterin (MNXM728850; keggC:C21065), C6H7N5O2, charge 0, SMILES NC1=NC2=C(NC(=O)CN2)C(=O)N1
- glycolaldehyde (MNXM734590; chebi:17071), C2H4O2, charge 0, SMILES O=CCO
EC numbers: 1.13.11.81 (7,8-dihydroneopterin oxygenase)

The same reaction in each source database:
- KEGG R11037 (7,8-dihydroneopterin:oxygen oxidoreductase): 7,8-Dihydroneopterin + Oxygen <=> 7,8-Dihydroxanthopterin + Formate + Glycolaldehyde
